EC 3.6.1.64: inosine diphosphate phosphatase (BRENDA)
Reaction: dIDP + H2O = dIMP + phosphate
Class: Hydrolases > Acting on acid anhydrides > In phosphorus-containing anhydrides
Synonyms: (deoxy)inosine diphosphatase, NUD16, Nudt16, U8 snoRNA-decapping enzyme
BRENDA pathways: non-pathway related
KEGG pathways: Biosynthesis of secondary metabolites; Purine metabolism

Iyama, T.; Abolhassani, N.; Tsuchimoto, D.; Nonaka, M.; Nakabeppu, Y. NUDT16 is a (deoxy)inosine diphosphatase, and its deficiency induces accumulation of single-strand breaks in nuclear DNA and growth arrest (2010), Nucleic Acids Res., 38, 4834-4843.
Organisms: Homo sapiens, Mus musculus
Protein: NUDT16 (Q96DE0) (NUDT16 (Q96DE0): bifunctional U8 snoRNA-decapping enzyme and IDP phosphatase) [Homo sapiens]; Nudt16 (Q6P3D0) (bifunctional U8 snoRNA-decapping enzyme and IDP phosphatase) [Mus musculus]
Reaction and mechanism: dIDP + H2O = dIMP + phosphate ((2)) [Homo sapiens]; IDP + H2O = IMP + phosphate ((1)) [Homo sapiens]
Substrates and products: dGDP + H2O -> dGMP + phosphate [Homo sapiens]; dIDP + H2O -> dIMP + phosphate [Homo sapiens]; dITP + H2O -> dIMP + diphosphate [Mus musculus]; dITP + H2O -> dIMP + diphosphate (product: hydrolysis of ITP generates IMP but not phosphate) [Homo sapiens]; GDP + H2O -> GMP + phosphate [Homo sapiens]; IDP + H2O -> IMP + phosphate [Homo sapiens, Mus musculus]; ITP + H2O -> IDP + phosphate [Homo sapiens]; XDP + H2O -> XMP + phosphate [Homo sapiens]
Metals and ions: Mg2+ (maximum activity at 1 mM) [Homo sapiens]; divalent cation absolutely required. No IDP hydrolysis in the presence of 5mM Mn2+, Co2+ or Ca2+ [Homo sapiens]; Zn2+ (may partly substitue for Mn2+) [Homo sapiens]
KM: 0.062 mM for IDP (pH 7.5, 37°C) [Homo sapiens]; 0.088 mM for dIDP (pH 7.5, 37°C) [Homo sapiens]; 0.32 mM for dGDP (pH 7.5, 37°C) [Homo sapiens]; 0.33 mM for GDP (pH 7.5, 37°C) [Homo sapiens]; 15.7 mM for XDP (pH 7.5, 37°C) [Homo sapiens]; 22.1 mM for ITP (pH 7.5, 37°C) [Homo sapiens]; 24.1 mM for dITP (pH 7.5, 37°C) [Homo sapiens]
kcat: 0.008 s-1 for dGDP (pH 7.5, 37°C) [Homo sapiens]; 0.009 s-1 for GDP (pH 7.5, 37°C) [Homo sapiens]; 0.016 s-1 for IDP (pH 7.5, 37°C) [Homo sapiens]; 0.016 s-1 for dIDP (pH 7.5, 37°C) [Homo sapiens]; 0.043 s-1 for XDP (pH 7.5, 37°C) [Homo sapiens]; 0.051 s-1 for ITP (pH 7.5, 37°C) [Homo sapiens]; 0.053 s-1 for dITP (pH 7.5, 37°C) [Homo sapiens]
kcat/KM: 0.0022 mM-1 s-1 for dITP (pH 7.5, 37°C) [Homo sapiens]; 0.0023 mM-1 s-1 for ITP (pH 7.5, 37°C) [Homo sapiens]; 0.0027 mM-1 s-1 for XDP (pH 7.5, 37°C) [Homo sapiens]; 0.0257 mM-1 s-1 for dGDP (pH 7.5, 37°C) [Homo sapiens]; 0.0261 mM-1 s-1 for GDP (pH 7.5, 37°C) [Homo sapiens]; 0.183 mM-1 s-1 for dIDP (pH 7.5, 37°C) [Homo sapiens]; 0.251 mM-1 s-1 for IDP (pH 7.5, 37°C) [Homo sapiens]
Function: physiological function (knockdown in HeLa MR cells causes cell cycle arrest in S-phase, reduces cell proliferation, and leads to increased accumulation of single-strand breaks in nuclear DNA as well as increased levels of inosine in RNA) [Homo sapiens]
Localisation: nucleolus [Homo sapiens, Mus musculus]; nucleus [Homo sapiens, Mus musculus]
Source tissue: kidney (and lung, highest expression) [Homo sapiens]; lung (and kidney, highest expression) [Homo sapiens]; expression in all tissues examined [Homo sapiens]
Temperature optimum: 60 °C (temperature-dependent increase in IDP hydrolyzing activity up to 60°C) [Homo sapiens]
Cloning: expression in Escherichia coli [Mus musculus]
Names used: (deoxy)inosine diphosphatase [Homo sapiens]; NUD16 [Homo sapiens, Mus musculus]; Nudt16 [Homo sapiens]

Tresaugues, L.; Lundbaeck, T.; Welin, M.; Flodin, S.; Nyman, T.; Silvander, C.; Graeslund, S.; Nordlund, P. Structural basis for the specificity of human NUDT16 and its regulation by inosine monophosphate (2015), PLoS ONE, 10, e0131507.
Organisms: Homo sapiens
Protein: NUDT16 (Q96DE0)
Substrates and products: ADP + H2O -> AMP + phosphate; ITP + H2O -> IDP + phosphate; rate of the catalytic cycle is primarily regulated by the product-release step; XDP + H2O -> XMP + phosphate
Inhibitors (-): ADP; GDP; IDP; IMP (product inhibition); ITP; XDP
Ki: 0.0098 mM for IMP (substrate IDP, pH 7.5, 37°C); 0.0163 mM for IMP (substrate IDP, pH 7.5, 37°C); 0.0213 mM for IMP (substrate GDP, pH 7.5, 37°C)
IC50: 0.024 mM for IMP (substrate IDP, pH 7.5, 37°C); 0.795 mM for IMP (substrate GDP, pH 7.5, 37°C); 3.174 mM for IMP (substrate IDP, pH 7.5, 37°C)
KM: 0.0062 mM for XDP (pH 7.5, 37°C); 0.0082 mM for ITP (pH 7.5, 37°C); 0.285 mM for ADP (pH 7.5, 37°C)
kcat: 0.006 s-1 for XDP (pH 7.5, 37°C); 0.013 s-1 for ITP (pH 7.5, 37°C); 0.096 s-1 for ADP (pH 7.5, 37°C)
kcat/KM: 0.52 mM-1 s-1 for ADP (pH 7.5, 37°C); 0.99 mM-1 s-1 for XDP (pH 7.5, 37°C); 1.55 mM-1 s-1 for ITP (pH 7.5, 37°C)
Variants: A22V (crystallization data)
Subunits: dimer (crystallization data)
Crystal structure: mutant A22V,structure forms an alpha/beta/alpha sandwich which is constituted by two beta-sheets, one being composed of two parallel beta-strands lined by two anti-parallel beta-strands and the second one by three anti-parallel beta-strands. The protein is decorated with five additional motifs being part of the hydrophobic core or serving roles to stabilize the dimer
Names used: U8 snoRNA-decapping enzyme